EC 3.5.1.10: formyltetrahydrofolate deformylase (BRENDA)
Reaction: 10-formyltetrahydrofolate + H2O = formate + tetrahydrofolate
Class: Hydrolases > Acting on carbon-nitrogen bonds, other than peptide bonds > In linear amides
Synonyms: formyltetrahydrofolate hydrolase, formyl-FH4 hydrolase, Formyl-FH(4) hydrolase, 10-formyltetrahydrofolate hydrolase, FTH
BRENDA pathways: tetrahydrofolate metabolism
KEGG pathways: Glyoxylate and dicarboxylate metabolism; One carbon pool by folate
MetaCyc pathways: folate transformations I; formaldehyde oxidation VII (THF pathway); purine nucleobases degradation I (anaerobic); purine nucleobases degradation II (anaerobic)

Protein:
- Rattus norvegicus, Corynebacterium sp. [Krupenko 2001, Chumanevich 2004, Suzuki 2005]
- cow; Bos taurus [Huennekens 1957]
- pigeon; no activity in Columba sp. [Huennekens 1957]
- purU (P37051); Escherichia coli [Nagy 1995]

Reaction and mechanism:
- 10-formyltetrahydrofolate + H2O = formate + tetrahydrofolate (dehydrogenase reaction requires full length enzyme, hydrolase reaction occurs in amino-terminal domain of enzyme); Rattus norvegicus [Krupenko 2001]
- 10-formyltetrahydrofolate + H2O = formate + tetrahydrofolate (mechanism); Rattus norvegicus [Chumanevich 2004]

Natural substrates and products:
- 10-formyltetrahydrofolate + H2O -> formate + tetrahydrofolate; Bos taurus [Huennekens 1957]

Substrates and products:
- 10-formyltetrahydrofolate + H2O -> formate + tetrahydrofolate; Escherichia coli, Rattus norvegicus [Nagy 1995, Krupenko 2001]

Cofactors:
- NADP+ (required for dehydrogenase reaction); Rattus norvegicus [Krupenko 2001]

Activators (+):
- methionine; Escherichia coli [Nagy 1995]

Inhibitors (-):
- glycine; Escherichia coli [Nagy 1995]

KM:
- 0.007 mM for 10-formyltetrahydrofolate (30°C, pH 7.8, wild type); Rattus norvegicus [Krupenko 2001]
- 0.0083 mM for 10-formyltetrahydrofolate (30°C, pH 7.8, H125A mutant); Rattus norvegicus [Krupenko 2001]
- 0.009 mM for 10-formyltetrahydrofolate (30°C, pH 7.8, H113A mutant); Rattus norvegicus [Krupenko 2001]
- 0.0095 mM for 10-formyltetrahydrofolate (30°C, pH 7.8, H100A mutant); Rattus norvegicus [Krupenko 2001]
- 0.049 mM for 10-formyltetrahydrofolate (2.0 mM methionine added); Escherichia coli [Nagy 1995]

Specific activity:
- 0.174 µmol/min/mg; Escherichia coli [Nagy 1995]

Variants:
- H100A (soluble, shows enzymic activity); Rattus norvegicus [Krupenko 2001]
- H106A (insoluble, no enzymatic activity); Rattus norvegicus [Krupenko 2001]
- H106E (insoluble, no enzymatic activity); Rattus norvegicus [Krupenko 2001]
- H106K (insoluble, no enzymatic activity); Rattus norvegicus [Krupenko 2001]
- H106N (insoluble, no enzymatic activity); Rattus norvegicus [Krupenko 2001]
- H106Q (insoluble, no enzymatic activity); Rattus norvegicus [Krupenko 2001]
- H106R (insoluble, no enzymatic activity); Rattus norvegicus [Krupenko 2001]
- H113A (insoluble, shows enzymic activity); Rattus norvegicus [Krupenko 2001]
- H125A (soluble, shows enzymic activity); Rattus norvegicus [Krupenko 2001]

Subunits:
- hexamer (6 * 32000, SDS-PAGE); Escherichia coli [Nagy 1995]

Molecular weight:
- 190000 Da (gel filtration); Escherichia coli [Nagy 1995]
- 31800 Da (calculated from the sequence of the cloned gene); Escherichia coli [Nagy 1995]
- 32000 Da (6 * 32000, SDS-PAGE); Escherichia coli [Nagy 1995]

Crystal structure:
- hydrolase domain, amino-terminal domain of enzyme; Rattus norvegicus [Chumanevich 2004]

Cloning:
- purU gene cloned into overexpression vector pT7-7, pT7-PU1 tranformed into Escherichia coli BL21(DE3); Escherichia coli [Nagy 1995]

Names used:
- 10-formyltetrahydrofolate hydrolase; Corynebacterium sp. [Suzuki 2005]
- formyl-FH4 hydrolase; Escherichia coli [Nagy 1995]
- formyltetrahydrofolate hydrolase; Escherichia coli [Nagy 1995]
- FTH; Corynebacterium sp. [Suzuki 2005]

References:
[Huennekens 1957] Huennekens, F.M. Enzymatic deacylation of N10-formyltetrahydrofolic acid (1957), Fed. Proc., 16, 199.
[Nagy 1995] Nagy, P.L.; Marolewski, A.; Benkovic, S.J.; Zalkin, H. Formyltetrahydrofolate hydrolase, a regulatory enzyme that functions to balance pools of tetrahydrofolate and one-carbon tetrahydrofolate adducts in Escherichia coli (1995), J. Bacteriol., 3, 1292-1298.
[Krupenko 2001] Krupenko, S.A.; Vlasov, A.P.; Wagner, C. On the role of conserved histidine 106 in 10-formyltetrahydrofolate dehydrogenase catalysis (2001), J. Biol. Chem., 276, 24030-24037.
[Chumanevich 2004] Chumanevich, A.A.; Krupenko, S.A.; Davies, C. The crystal structure of the hydrolase domain of 10-formyltetrahydrofolate dehydrogenase: mechanism of hydrolysis and its interplay with the dehydrogenase domain (2004), J. Biol. Chem., 279, 14355-14364.
[Suzuki 2005] Suzuki, H.; Tamamura, R.; Yajima, S.; Kanno, M.; Suguro, M. Corynebacterium sp. U-96 contains a cluster of genes of enzymes for the catabolism of sarcosine to pyruvate (2005), Biosci. Biotechnol. Biochem., 69, 952-956.